Caption: Simulated metabolic pathway from glucose to pyruvate. Arrows denote the modeled reactions. Vi, i = 0, …, 10, and V3A, V3B, are the reaction rates; for bidirectional arrows, the direction is determined by the sign of the corresponding reaction rate with the positive direction being from the top down. GLC, glucose; G6P, glucose 6-phosphate; F6P, fructose 6-phosphate; F16BP, fructose 1,6-bisphosphate; F26BP, fructose 2,6-bisphosphate; GAP glyceraldehyde 3-phosphate; DHAP, dihydroxyacetone phosphate; 13BPG, 1,3-bisphosphoglycerate; 3PG, 3-phosphoglycerate; 2PG, 2-phosphoglycerate; PEP, phosphoenolpyruvate; PYR, pyruvate.
Paper: Stochastic Simulation of Cellular Metabolism. Emalie J. Clement, et al. IEEE Access. ;8:79734-79744. PMC7971159, F2
Pathway figure: Simulated metabolic pathway from glucose to pyruvate
